Candidate Homo sapiens genes, from OCR of the figure and alias matching: RBX1, CUL3, MAF, KEAP1

Caption: The Keap1-Nrf2-ARE pathway. Under physiological conditions, Nrf2 is restricted in the cytoplasm via its association with Keap1-Cul3-Rbx1 complex. In response to oxidative stress, Nrf2 is released from Keap1 translocates to the nucleus and heterodimerizes with one of the small Maf (musculoaponeurotic fibrosarcoma oncogene homolog) proteins. This complex activates the ARE-dependent gene expression of a series of antioxidative and cytoprotective proteins.
Paper: The Anti-Inflammatory and Anti-Oxidant Mechanisms of the Keap1/Nrf2/ARE Signaling Pathway in Chronic Diseases. Wenjun Tu, et al. Aging Dis. 2019 Jun;10(3):637-651. PMC6538222, F3
Pathway figure: The Keap1-Nrf2-ARE pathway
